EC 1.1.1.213: 3alpha-hydroxysteroid 3-dehydrogenase (Re-specific) (BRENDA) (part 3 of 4)
Reaction: a 3alpha-hydroxysteroid + NAD(P)+ = a 3-oxosteroid + NAD(P)H + H+

Couture, J.F.; de Jesus-Tran, K.P.; Roy, A.M.; Cantin, L.; Cote, P.L.; Legrand, P.; Luu-The, V.; Labrie, F.; Breton, R. Comparison of crystal structures of human type 3 3alpha-hydroxysteroid dehydrogenase reveals an 'induced-fit' mechanism and a conserved basic motif involved in the binding of androgen (2005), Protein Sci., 14, 1485-1497.
Organisms: Homo sapiens
Protein: AKR1C2 (P52895)
Reaction and mechanism: a 3alpha-hydroxysteroid + NAD(P)+ = a 3-oxosteroid + NAD(P)H + H+ (the enzyme reveals an 'induced-fit' mechanism involving a bound citrate ion and a conserved basic motif involved in the binding of androgen, the enzyme also binds many structurally different molecules such as 4-hydroxynonenal, polycyclic aromatic hydrocarbons, and indanone, modeling of substrate binding)
Natural substrates and products: 5alpha-dihydrotestosterone + NADPH <=> 5alpha-androstane-3alpha,17beta-diol + NADP+ (the enzyme plays a crucial role in the regulation of the intracellular concentrations of testosterone and 5alpha-dihydrotestosterone, two steroids directly linked to the etiology and the progression of many prostate diseases and cancer, overview)
Substrates and products: 1-indanone + NADPH -> ?; 4-hydroxynonenal + NADPH -> ?; 5alpha-dihydrotestosterone + NADPH <=> 5alpha-androstane-3alpha,17beta-diol + NADP+ (i.e. DHT, substrate and cofactor binding site structure); besides 3alpha-hydroxysteroid dehydrogenase activity, the enzyme shows also 17beta-hydroxysteroid dehydrogenase activity towards 5alpha-dihydrotestosterone, EC 1.1.1.239, overview, the enzyme reveals an 'induced-fit' mechanism and a conserved basic motif involved in the binding of androgen, the enzyme also binds many structurally different molecules such as 4-hydroxynonenal, polycyclic aromatic hydrocarbons, and indanone
Cofactors: NADP+ (cofactor binding site structure); NADPH (cofactor binding site structure)
Metals and ions: citrate (bound to the steroid-binding cavity via Tyr55 and His117, involved in the induced fit mechanism)
KM: 0.0057 mM for 5alpha-dihydrotestosterone (pH 7.5, recombinant wild-type enzyme); 0.0059 mM for 5alpha-dihydrotestosterone (pH 7.5, recombinant mutant R301L); 0.012 mM for 5alpha-dihydrotestosterone (pH 7.5, recombinant mutant R304L)
kcat: 5.9 s-1 for 5alpha-dihydrotestosterone (pH 7.5, recombinant mutant R304L); 22.1 s-1 for 5alpha-dihydrotestosterone (pH 7.5, recombinant mutant R301L); 1339 s-1 for 5alpha-dihydrotestosterone (pH 7.5, recombinant wild-type enzyme)
Variants: R301L (site-directed mutagenesis, the mutation greatly affects the 3alpha-hydroxysteroid dehydrogenase activity towards 5alpha-dihydrotestosterone and almost completely abolishes the 17beta-hydroxysteroid dehydrogenase activity of the enzyme); R304L (site-directed mutagenesis, the mutation greatly affects the 3alpha-hydroxysteroid dehydrogenase activity towards 5alpha-dihydrotestosterone and abolishes the 17beta-hydroxysteroid dehydrogenase activity of the enzyme)
Subunits: dimer (asymmetric heterodimer, crystal structure analysis)
pH optimum: 7.5 (assay at)
Crystal structure: purified recombinant wild-type enzyme, hanging drop vapour diffusion method, 4°C, mixing of equal volumes of 14 mg/ml protein solution and mother liquor containing 0.1 M sodium citrate, pH 6.5, 0.1 M ammonium acetate, and 24-30% PEG 4000, cryoprotection of crystals in 20% ethylene glycol in mother liquor, X-ray diffraction structure determination and analysis at 1.9 A resolution, molecular replacement study
Cloning: overexpression of GST-fusion wild-type and mutant enzymes in Escherichia coli strain BL21(DE3)
Purification: recombinant GST-fusion wild-type and mutant enzymes from Escherichia coli strain BL21(DE3) by glutathione affinity and anion exchange chromatography, and gel filtration to homogeneity
Names used: 3alpha-HSD3; AKR1C2; cf. EC 1.1.1.239, the enzyme belongs to the AKR1C subfamily; type 3 3alpha-hydroxysteroid dehydrogenase

Sanai, M.; Endo, S.; Matsunaga, T.; Ishikura, S.; Tajima, K.; El-Kabbani, O.; Hara, A. Rat NAD+-dependent 3alpha-hydroxysteroid dehydrogenase (AKR1C17): a member of the aldo-keto reductase family highly expressed in kidney cytosol (2007), Arch. Biochem. Biophys., 464, 122-129.
Organisms: Rattus norvegicus
Protein: female Wistar rats
Reaction and mechanism: a 3alpha-hydroxysteroid + NAD(P)+ = a 3-oxosteroid + NAD(P)H + H+ (the enzyme shows a sequential ordered reaction mechanism, where NAD+ binds to the enzyme first and NADH leaves last)
Substrates and products: (5beta,20R)-20-hydroxypregnan-3-one + NADH + H+ <=> ?; 4-androsten-3alpha-ol-17-one + NADH + H+ <=> 4-androsten-3alpha,17beta-diol + NAD+ (AKR1C17); 4-androstene-3,17-dione + NADH + H+ <=> 4-androsten-3alpha-ol-17-one + NAD+ (low activity); 5alpha-androstan-3alpha-ol-17-one + NADH + H+ <=> 5beta-androstan-3alpha,17beta-diol + NAD+; 5alpha-androstane-3,17-dione + NADH <=> 5alpha-androstan-3alpha-ol-17-one + NAD+ (low activity; product: AKR1C9); 5alpha-dihydrotestosterone + NADH -> ? (low activity); 5alpha-pregnane-20alpha-ol-3-one + NADH -> 5alpha-pregnane-3,20alpha-diol + NAD+; 5alpha-pregnane-3,20-dione + NADH <=> 5alpha-pregnan-3alpha-ol-20-one + NAD+ (low activity); 5beta-androstan-3alpha-ol-17-one + NADH <=> 5beta-androstane-3alpha,17beta-diol + NAD+; 5beta-androstane-3,17-dione + NADH <=> 5beta-androstan-3alpha-ol-17-one + NAD+; 5beta-pregnane-20alpha-ol-3-one + NADH + H+ -> 5beta-pregnane-3,20alpha-diol + NAD+; 5beta-pregnane-3,20-dione + NADH + H+ <=> 5beta-pregnan-3alpha-ol-20-one + NAD+; 6-tert-butyl-2,3-epoxy-4-hydroxy-5-cyclohexen-1-one + NADH -> ? (the enzyme produces both R- and S-form products in a ratio of 2.3 : 1); 9,10-phenanthrenequinone + NADH -> ?; beta-muricholic acid + NADH -> ? (low activity); chenodeoxycholic acid + NADH -> ?; cholic acid + NADH -> ? (low activity); dehydrolithocholic acid + NADH + H+ -> ?; deoxycholic acid + NADH -> ? (low activity); diacetyl + NADH -> ?; glycochenodeoxycholic acid + NADH -> ?; glycolithocholic acid + NADH -> ?; glycoursodeoxycholic acid + NADH -> ?; hyodeoxycholic acid + NADH -> ? (low activity); isatin + NADH -> ?; lithocholic acid + NADH -> ?; substrate specificty, overview, recombinant AKR1C17 efficiently oxidizes 3alpha-hydroxysteroids and diverse bile acids using NAD+ as the preferred coenzyme, no activity with progesterone, cortisone, and aldosterone. The enzyme also reduces non-steroidal alpha-dicarbonyl compounds such as 9,10-phenanethrenequinone, isatin, 6-tert-butyl-2,3-epoxy-4-hydroxy-5-cyclohexen-1-one and diacetyl, but does not show significant activities towards 4-nitrobenzaldehyde and 4-nitroacetophenone; murocholic acid + NADH -> ? (low activity); taurolithocholic acid + NADH -> ?; tauroursodeoxycholic acid + NADH -> ?; testosterone + NADH -> ? (low activity); ursodeoxycholic acid + NADH -> ?
Cofactors: NAD+ (preferred by AKR1C17, dependent on, residues Gln270 and Glu276 are important for cofactor specificity, overview); NADH; NADP+ (preferred by AKR1C9, dependent on, residues Gln270 and Glu276 are important for cofactor specificity, overview); NADPH
Inhibitors (-): 4-androstene-3,17-dione (versus substrate, the products, 4-androstene-3,17-dione and NADH, inhibit the activity uncompetitively and competitively, respectively, with respect to NAD+ in the presence of a saturated concentration of 0.004 mM of the substrate); Ketamine (specific inhibitor for AKR1C17, but no inhibition of AKR1C9); NADH (the products, 4-androstene-3,17-dione and NADH, inhibit the activity uncompetitively and competitively, respectively, with respect to NAD+ in the presence of a saturated concentration of 0.004 mM of the substrate)
Ki: 0.0022 mM for 4-androstene-3,17-dione; 0.017 mM for NADH; 0.018 mM for 4-androstene-3,17-dione
KM: cofactor kinetics of wild-type and mutant enzymes, overview; 0.0021 mM for 5beta-androstane-3,17-dione (pH 7.4, 25°C, recombinant wild-type AKR1C17); 0.0024 mM for 5beta-pregnane-3,20-dione (pH 7.4, 25°C, recombinant wild-type AKR1C17); 0.0027 mM for (5beta,20R)-20-hydroxypregnan-3-one (pH 7.4, 25°C, recombinant wild-type AKR1C17); 0.004 mM for Dehydrolithocholic acid (pH 7.4, 25°C, recombinant wild-type AKR1C17); 0.022 mM for isatin (pH 7.4, 25°C, recombinant wild-type AKR1C17); 0.023 mM for 6-tert-butyl-2,3-epoxy-4-hydroxy-5-cyclohexen-1-one (pH 7.4, 25°C, recombinant wild-type AKR1C17); 0.038 mM for 9,10-phenanthrenequinone (pH 7.4, 25°C, recombinant wild-type AKR1C17); 0.42 mM for diacetyl (pH 7.4, 25°C, recombinant wild-type AKR1C17)
kcat: cofactor kinetics of wild-type and mutant enzymes, overview; 0.022 s-1 for Dehydrolithocholic acid (pH 7.4, 25°C, recombinant wild-type AKR1C17); 0.047 s-1 for 5beta-androstane-3,17-dione (pH 7.4, 25°C, recombinant wild-type AKR1C17); 0.1 s-1 for 6-tert-butyl-2,3-epoxy-4-hydroxy-5-cyclohexen-1-one (pH 7.4, 25°C, recombinant wild-type AKR1C17); 0.105 s-1 for 5beta-pregnane-3,20-dione (pH 7.4, 25°C, recombinant wild-type AKR1C17); 0.115 s-1 for (5beta,20R)-20-hydroxypregnan-3-one (pH 7.4, 25°C, recombinant wild-type AKR1C17); 0.167 s-1 for diacetyl (pH 7.4, 25°C, recombinant wild-type AKR1C17); 0.183 s-1 for 9,10-phenanthrenequinone (pH 7.4, 25°C, recombinant wild-type AKR1C17); 0.283 s-1 for isatin (pH 7.4, 25°C, recombinant wild-type AKR1C17)
Specific activity: 0.07 µmol/min/mg (recombinant AKR1C17 in cell extract, substrate 4-androsten-3alpha-ol-17-one); 0.23 µmol/min/mg (purified recombinant AKR1C17, substrate 4-androsten-3alpha-ol-17-one)
Localisation: cytosol (expression of AKR1C17 and AKR1C9); subcellular localization of isozymes, overview
Source tissue: kidney (specific expression of AKR1C17, two enzymes are expressed more highly in renal cortex than in the medulla); tissue distribution of isozymes, overview
Variants: E276R (site-directed mutagenesis, the mutation alters the cofactor specificity of AKR1C17 from NAD+ to NADP+, the switch is analogy th the residues of AKRc9 and its cofactor specificity, overview); Q270K (site-directed mutagenesis, the mutation alters the cofactor specificity of AKR1C17 from NAD+ to NADP+, the switch is analogy th the residues of AKRc9 and its cofactor specificity, overview); Q270K/E276R (site-directed mutagenesis, the mutation alters the cofactor specificity of AKR1C17 from NAD+ to NADP+, the switch is analogy th the residues of AKRc9 and its cofactor specificity, overview)
Subunits: monomer (1 * 37000, recombinant AKR1C17, SDS-PAGE)
Molecular weight: 36000 Da (recombinant AKR1C17, gel filtration); 37000 Da (1 * 37000, recombinant AKR1C17, SDS-PAGE)
pH optimum: 7.4-9.5 (recombinant enzyme)
pH range: 5.5-11
Temperature optimum: 25 °C (assay at)
Cloning: expression of wild-type and mutant AKR1C17s in Escherichia coli strain BL21(DE3)
Purification: recombinant wild-type and mutant AKR1C17s from Escherichia coli strain BL21(DE3)
Names used: AKR1C17; AKR1C9; cf. EC 1.1.1.50, the enzyme belongs to the short-chain dehydrogenase/reductase family; NAD+-dependent 3alpha-HSD; NADP(H)-dependent 3alpha-HSD

Uwai, K.; Konno, N.; Yasuta, Y.; Takeshita, M. Electronic effects of para-substitution on acetophenones in the reaction of rat liver 3alpha-hydroxysteroid dehydrogenase (2008), Bioorg. Med. Chem., 16, 1084-1089.
Organisms: Rattus norvegicus
Substrates and products: 1-acetophenone + NADPH -> 1-phenylethanol + NADP+; 4'-methoxyacetophenone + NADPH + H+ -> 1-(4-methoxyphenyl)ethanol + NADP+; 4'-methoxyacetophenone + NADPH + H+ -> 1-(4-methoxyphenyl)ethanol + NADP+ (product: R,S-enantiomeric product); 4-bromoacetophenone + NADPH + H+ -> 1-(4-bromophenyl)ethanol + NADP+; 4-cyanoacetophenone + NADPH + H+ -> 1-(4-cyanophenyl)ethanol + NADP+; 4-methylacetophenone + NADPH + H+ -> 1-(4-methylphenyl)ethanol + NADP+ (product: R,S-enantiomeric product); 4-nitroacetophenone + NADPH + H+ -> 1-(4-nitrophenyl)ethanol + NADP+; acetophenone derivatives are reduced enantioselectively by rat liver 3alpha-HSD to give (S)-alcohols
Cofactors: NADPH
KM: kinetics
Source tissue: liver
pH optimum: 7.4 (assay at)
Temperature optimum: 37 °C (assay at)
Names used: 3alpha-HSD; 3alpha-hydroxysteroid dehydrogenase; cf. EC 1.1.1.50

Cooper, W.C.; Jin, Y.; Penning, T.M. Elucidation of a complete kinetic mechanism for a mammalian hydroxysteroid dehydrogenase (HSD) and identification of all enzyme forms on the reaction coordinate: the example of rat liver 3alpha-HSD (AKR1C9) (2007), J. Biol. Chem., 282, 33484-33493.
Organisms: Rattus norvegicus
Reaction and mechanism: a 3alpha-hydroxysteroid + NAD(P)+ = a 3-oxosteroid + NAD(P)H + H+ (bi bi ordered mechanism, kinetic analysis, overview)
Natural substrates and products: androsterone + NADP+ <=> 5alpha-androstane-3,17-dione + NADPH
Cofactors: NADP+ (loose association of the NADP(H) is followed by two conformational changes, which increases cofactor affinity by 86fold); NADPH (loose association of the NADP(H) is followed by two conformational changes, which increases cofactor affinity by 86fold)
KM: steady-state, transient state kinetics, and kinetic isotope effects, kinetic analysis and mechanism, ordered bi-bi mechanism, detailed overview; 0.00065 mM for 5alpha-androstane-3,17-dione (pH 7.0, 25, reduction reaction); 0.0041 mM for androsterone (pH 7.0, 25, oxidation reaction)
kcat: 0.42 s-1 for 5alpha-androstane-3,17-dione (pH 7.0, 25, reduction reaction); 0.82 s-1 for androsterone (pH 7.0, 25, oxidation reaction)
Source tissue: liver
pH optimum: 7 (assay at)
Temperature optimum: 25 °C (assay at)
Names used: 3alpha-HSD; AKR1C9; cf. EC 1.1.1.50, the enzyme is a member of the aldo-keto reductase superfamily

McCarthy, T.L.; Hochberg, R.B.; Labaree, D.C.; Centrella, M. 3-ketosteroid reductase activity and expression by fetal rat osteoblasts (2007), J. Biol. Chem., 282, 34003-34012.
Organisms: Rattus norvegicus
Protein: Akr1c9 (P23457)
Natural substrates and products: 2 tibolone + 2 NADPH + 2 H+ <=> 3alpha-hydroxytibolone + 3beta-hydroxytibolone + 2 NADP+ (i.e. tibolone, a 3-ketosteroid androgen receptor, conversion to potent estrogen receptor alpha agonists, tibolone induces estrogen receptor alpha-dependent gene promoter activity through cis-acting estrogen response elements, increases the stimulatory effect of TGF-beta on Smad-dependent gene promoter activity, and enhances prostaglandin E2-induced activity of transcription factor Runx2, overview; product: 3alpha-hydroxytibolone is the primary metabolite); C/EBPdelta regulates the AKR1C9 gene promoter in osteoblasts, overview
Substrates and products: 2 tibolone + 2 NADPH + 2 H+ <=> 3alpha-hydroxytibolone + 3beta-hydroxytibolone + 2 NADP+ (i.e. tibolone, a 3-ketosteroid androgen receptor, conversion to potent estrogen receptor alpha agonists, overview; product: 3alpha-hydroxytibolone is the primary metabolite)
Cofactors: NADP+; NADPH
Activators (+): prostaglandin E2 increases AKR1C9 gene promoter activity and mRNA expression, AKR1C9 promoter activity is also enhanced by overexpression of protein kinase A catalytic subunit or transcription factor C/EBPdelta, whicb is reduced by dominant negative C/EBPdelta competition or C/EBPdelta antisense expression, overview
Source tissue: fetus; osteoblast (fetal)
Cloning: expression and promoter activity analysis, genetic enzyme regulation, overview
Names used: AKR1C9; the enzyme belongs to the aldo-keto reductase gene family

Chang, Y.H.; Chuang, L.Y.; Hwang, C.C. Mechanism of proton transfer in the 3alpha-hydroxysteroid dehydrogenase/carbonyl reductase from Comamonas testosteroni (2007), J. Biol. Chem., 282, 34306-34314.
Organisms: Comamonas testosteroni
Reaction and mechanism: a 3alpha-hydroxysteroid + NAD(P)+ = a 3-oxosteroid + NAD(P)H + H+ (The overall oxidoreductive reaction comprises the deprotonation of tyrosine, proton abstraction by the tyrosinate anion, and hydride transfer from the hydroxysteroid to NAD+, followed by the release of a proton from the hydroxy group of tyrosine to the solution., The proton transfer to the external base, from Tyr155 to Lys159 via 2'-OH of ribose, with a late transition state is the rate-limiting step, mechanism, overview)
Natural substrates and products: androsterone + NAD+ <=> androstanedione + NADH
Substrates and products: androsterone + NAD+ <=> androstanedione + NADH (the intramolecular proton transfer is a rate-limiting step, with a concomitant releasing of protons to bulk solvent)
Cofactors: NAD+; NADH
KM: kinetics of wild-type and mutant enzymes in presence or absence of CAPS and methylamine, overview; 0.0051 mM for androsterone (pH 10.4, 25°C, recombinant wild-type enzyme); 0.033 mM for androsterone (pH 10.4, 25°C, recombinant mutant K159A)
Variants: K159A (site-directed mutagenesis, the mutation changes the rate-limiting step to the hydride transfer, proton transfer is blocked in the mutant but can be rescued using exogenous proton acceptors, such as buffers, small primary amines, and azide, overview); K159M (site-directed mutagenesis, the mutation changes the rate-limiting step to the hydride transfer, proton transfer is blocked in the mutant but can be rescued using exogenous proton acceptors, such as buffers, small primary amines, and azide, overview)
pH optimum: 10.4 (assay at)
Temperature optimum: 25 °C (assay at)
Cloning: expression of wild-type and mutant enzymes in Escherichia coli strain BL21(DE3)
Purification: recombinant wild-type and mutant enzymes ifrom Escherichia coli strain BL21(DE3)
Names used: 3alpha-HSD/CR; 3alpha-hydroxysteroid dehydrogenase/carbonyl reductase; cf. EC 1.1.1.50

Hoffmann, F.; Sotriffer, C.; Evers, A.; Xiong, G.; Maser, E. Understanding oligomerization in 3alpha-hydroxysteroid dehydrogenase/carbonyl reductase from Comamonas testosteroni: an in silico approach and evidence for an active protein (2007), J. Biotechnol., 129, 131-139.
Organisms: Comamonas testosteroni
Variants: construction of insertion mutants, overview
Subunits: dimer (the dimerization takes place via an interface axis. The formation of a tetramer is blocked in 3alpha-HSD/CR by the presence of a predominantly alpha-helical subdomain which is missing in all other SDRs of known structure, overview); domain structure, the enzyme possessses a 28 amino acids insertion into the classical Rossmann-fold motif between strand betaE and helix alphaF, preventing the formation of a four helix bundle and enables the dimerization via a P-axis interface, structure homology modelling and simulation, structure comparison, overview
Cloning: expression of His-tagged wild-type and mutant enzymes in Escherichia coli
Purification: recombinant His-tagged wild-type and mutant enzymes from Escherichia coli by nickel affinity chromatography
Names used: 3alpha-HSD/CR; cf. EC 1.1.1.50, the enzyme belongs to the short chain dehydrogenase/reductase protein superfamily

Azzarello, J.; Fung, K.M.; Lin, H.K. Tissue distribution of human AKR1C3 and rat homolog in adult genitourinary system (2008), J. Histochem. Cytochem., 56, 853-861.
Organisms: Homo sapiens, Rattus norvegicus
Protein: male sprague-dawley rats [Rattus norvegicus]
Natural substrates and products: AKR1C3 catalyzes androgen, estrogen, and prostaglandin metabolism, AKR1C3 is also involved in cancer development or progression [Homo sapiens]; AKR1C9 catalyzes androgen, estrogen, and prostaglandin metabolism [Rattus norvegicus]
Localisation: cytoplasm [Homo sapiens, Rattus norvegicus]; tissue-dependent subcellular localization, overview [Homo sapiens, Rattus norvegicus]; nucleus [Homo sapiens, Rattus norvegicus]
Source tissue: bladder [Rattus norvegicus]; bladder (the urothelial epithelium lining the renal pelvis is strongly immunoreactive, but stromal cells in the underlying supporting connective tissue are negative) [Homo sapiens]; epididymis (no activity in the stromal cells or endothelial cells, but weak immunoreactivity in the epididymal epithelial cells) [Rattus norvegicus]; epididymis (only a small number of epithelial cells are immunoreactive with both nuclear and cytoplasmic reactivity) [Homo sapiens]; epithelial cell [Homo sapiens, Rattus norvegicus]; kidney [Rattus norvegicus]; kidney (in renal cortex, endothelial cells of the glomeruli lack immunoreactivity for AKR1C3, but the Bowmans capsule and mesangial cells are strongly reactive, as well as larger epithelial cells of the medulla, overview) [Homo sapiens]; tissue distribution of AKR1C3, immunohistochemic analysis, overview [Homo sapiens]; tissue distribution of AKR1C9, immunohistochemic analysis, overview [Rattus norvegicus]; prostate [Homo sapiens]; prostate gland (epithelial cells, but not the stromal cells or endothelial cells) [Rattus norvegicus]; testis [Rattus norvegicus]; testis (in Leydig cells, but no or poor activity in germ cells and Sertoli cells) [Homo sapiens]
Subunits: x * 37000, SDS-PAGE [Rattus norvegicus]
Molecular weight: 37000 Da (x * 37000, SDS-PAGE) [Rattus norvegicus]; 74000-75000 Da (native PAGE, kidney enzyme) [Rattus norvegicus]
Cloning: overexpression of AKR1C9 in Escherichia coli [Rattus norvegicus]
Names used: AKR1C3 [Homo sapiens]; AKR1C9 [Rattus norvegicus]; cf. EC 1.1.1.50 [Homo sapiens, Rattus norvegicus]; type 2 3alpha-hydroxysteroid dehydrogenase/type 5 17beta-hydroxysteroid dehydrogenase [Homo sapiens]

Meyer, L.; Venard, C.; Schaeffer, V.; Patte-Mensah, C.; Mensah-Nyagan, A.G. The biological activity of 3alpha-hydroxysteroid oxido-reductase in the spinal cord regulates thermal and mechanical pain thresholds after sciatic nerve injury (2008), Neurobiol. Dis., 30, 30-41.
Organisms: Rattus norvegicus
Natural substrates and products: 3alpha,5alpha-allopregnenolone + NAD(P)+ <=> 5alpha-dihydroprogesterone + NAD(P)H (i.e. 3alpha,5alpha-tetrahydroprogesterone or 3alpha,5alpha-THP, the enzyme catalyzes the biosynthesis and oxidation of 3alpha,5alpha-reduced neurosteroids as allopregnanolone, which stimulates GABAA receptors, sciatic nerves-induced analgesia results in increased enzyme levels in neuropathic rats, overview)
Substrates and products: 3alpha,5alpha-allopregnenolone + NAD(P)+ <=> 5alpha-dihydroprogesterone + NAD(P)H (i.e. 3alpha,5alpha-tetrahydroprogesterone or 3alpha,5alpha-THP)
Cofactors: NAD(P)+; NAD(P)H
Source tissue: sciatic nerve (lumbar, of naive, sham-operated and neuropathic rats, enzyme expression analysis and cellular distribution in neurons and glial cells, immunohistochemic analysis, overview); spinal cord (abundant enzyme expression)
Subunits: x * 33000, SDS-PAGE
Molecular weight: 33000 Da (x * 33000, SDS-PAGE)
Application: drug development (the enzyme is a target for treatment of chronic pain in neuropathic diseases, overview)
Names used: 3alpha-HSOR; 3alpha-hydroxysteroid oxido-reductase; cf. EC 1.1.1.50

Skarydova, L.; Zivna, L.; Xiong, G.; Maser, E.; Wsol, V. AKR1C3 as a potential target for the inhibitory effect of dietary flavonoids (2009), Chem. Biol. Interact., 178, 138-144.
Organisms: Homo sapiens
Substrates and products: oracin + NADPH -> ? + NADP+
Cofactors: NADPH
Inhibitors (-): 2'-hydroxyflavanone (most potent inhibitor, 0.02 mM inhibits by 98.9% and in an uncompetitive manner); 3-hydroxyflavone; 4'-hydroxyflavanone; 5-hydroxyflavone; 7-hydroxyflavone (very potent inhibitor, 0.02 mM inhibits by 82.5%); apigenin (0.02 mM inhibits by ca. 50%); chlorogenic acid; epigallocatechin gallate; isovitexin; luteolin (0.02 mM inhibits by ca. 50%); is not inhibited by 0.02 mM caffeic acid, rutin, 4-hydroxybenzoic acid, cyanin chloride and taxifolin; naringenin (very potent inhibitor, 0.02 mM inhibits by 71.9%); quercetin (0.02 mM inhibits by ca. 50%); silibinin (0.02 mM inhibits by ca. 50%); vitexin
IC50: 0.0003 mM for 2'-hydroxyflavanone; 0.0024 mM for naringenin; 0.0049 mM for 7-hydroxyflavone; 0.0062 mM for silibinin; 0.0188 mM for quercetin; 0.0218 mM for apigenin; 0.0374 mM for luteolin
Cloning: AKR1C3 PCR fragment cloned into pCR2.1-TOPO and then into vector pET15b and overexpressed in Escherichia coli strain BL21(DE3)
Application: drug development (2'-hydroxyflavanone may be useful for clinical therapy of malignancies where AKR1C3 is overexpressed like in prostate and breast cancer)
Names used: 17beta-hydroxysteroid dehydrogenase type 5; 3alpha-hydroxysteroid dehydrogenase type 2; AKR1C3

Shultz, C.A.; Palackal, N.T.; Mangal, D.; Harvey, R.G.; Blair, I.A.; Penning, T.M. Fjord-region benzo[g]chrysene-11,12-dihydrodiol and benzo[c]phenanthrene-3,4-dihydrodiol as substrates for rat liver dihydrodiol dehydrogenase (AKR1C9): structural basis for stereochemical preference (2008), Chem. Res. Toxicol., 21, 668-677.
Organisms: Rattus norvegicus
Protein: Akr1c9 (P23457)
Substrates and products: (11S,12S)-11,12-dihydrobenzo[g]chrysene-11,12-diol + NADP+ -> ? + NADPH + H+ (enzyme is stereoselective for benzo[g]chrysene-11S,12S-dihydrodiol); benzo[c]phenanthrene-3,4-dihydrodiol + NADP+ -> ? + NADPH + H+ (enzyme metabolizes both stereoisomers of benzo[c]phenanthrene-3,4-dihydrodiol)
Cofactors: NADP+
Inhibitors (-): DMSO (33% inhibition); naphthalene-1,2-dione (naphthalene-1,2-dione leads to the time and concentration dependent irreversible inactivation of AKR1C9 via alkylation)
KM: for benzo[a]pyrene-7,8-dihydrodiol (kcat/Km of 39 min/mM); for (11S,12S)-11,12-dihydrobenzo[g]chrysene-11,12-diol (racemic benzo[g]chrysene-11,12-dihydrodiol derived from the fjord-region parent hydrocarbon benzo[g]chrysene is oxidized with a kcat/Km of 1520 min/mM, which is more than 100 times greater than that observed with benzo[a]pyrene-7,8-dihydrodiol)
Specific activity: 1.6 µmol/min/mg (wild type homogeneous recombinant AKR1C9, at 25°C)
Source tissue: liver
Variants: F118A (largest changes in kcat/Km); F129A (largest changes in kcat/Km, F129A alters the stereochemical preference from oxidizing predominantly the S,S-stereoisomer to oxidizing predominantly the R,R-stereoisomer of benzo[g]chrysene-11,12-dihydrodiol); L54A (mutant shows intermediate changes in kcat/Km versus wild type); N306A (mutant shows intermediate changes in kcat/Km versus wild type); T226A (smallest change in kcat/Km is observed when alanine is used to substitute hydrophilic residues); T24A (smallest change in kcat/Km is observed when alanine is used to substitute hydrophilic residues); W227A (largest changes in kcat/Km); Y310A (mutant shows intermediate changes in kcat/Km versus wild type)
pH optimum: 9 (assay at)
Temperature optimum: 37 °C (assay at)
Cloning: expression of recombinant wild type and mutants of AKR1C9
Purification: purification of recombinant wild type and mutants of AKR1C9
Names used: AKR1C9; dihydrodiol dehydrogenase

Björkhem, I.; Danielsson, H. Stereochemistry of hydrogen transfer from pyridine nucleotides catalyzed by delta-4-3-oxosteroid 5-beta-reductase and 3-alpha-hydroxysteroid dehydrogenase from rat liver (1970), Eur. J. Biochem., 12, 80-4.
Organisms: Rattus norvegicus
Substrates and products: 7alpha,12alpha-dihydroxy-5beta-cholestan-3-one + NADPH + H+ -> 5beta-cholestane-3alpha,7alpha,12alpha-triol + NADP+; 7alpha-hydroxy-5beta-cholestan-3-one + NADPH + H+ -> 5beta-cholestane-3alpha,7alpha-diol + NADP+
Source tissue: liver
Names used: 3alpha-hydroxysteroid dehydrogenase

Jackson, V.J.; Yosaatmadja, Y.; Flanagan, J.U.; Squire, C.J. Structure of AKR1C3 with 3-phenoxybenzoic acid bound (2012), Acta Crystallogr. Sect. F, 68, 409-413.
Organisms: Homo sapiens
Protein: AKR1C3 (P42330)
Inhibitors (-): 3-phenoxybenzoic acid inhibitor carboxylic acid binds to the oxyanion site, in which the carboxylate group very closely overlays the acetate molecule found in other AKR1C3 structures and forms hydrogen bonds to the enzyme catalytic residues His117 and Tyr55, as well as to a conserved water network located in and near the SP3 subpocket. The 3-phenoxy ring extends into the SP1 subpocket and makes van der Waals contacts with the aromatic residues Phe306, Phe311 and Tyr319 that line the pocket
Crystal structure: in complex with 3-phenoxybenzoic acid, to 1.68 A resolution, space group P212121
Cloning: expression in Escherichia coli
Names used: AKR1C3

Adeniji, A.O.; Twenter, B.M.; Byrns, M.C.; Jin, Y.; Winkler, J.D.; Penning, T.M. Discovery of substituted 3-(phenylamino)benzoic acids as potent and selective inhibitors of type 5 17beta-hydroxysteroid dehydrogenase (AKR1C3) (2011), Bioorg. Med. Chem. Lett., 21, 1464-1468.
Organisms: Homo sapiens
Protein: AKR1C3 (P42330)
Substrates and products: (S)-tetralol + NADP+ -> ? + NADPH
Inhibitors (-): 3-[(4-nitrophenyl)amino]benzoic acid 94fold selectivity for the inhibition of isoform AKR1C3 over AKR1C2; 3-[[4-(methoxymethyl)phenyl]amino]benzoic acid 360fold selectivity for the inhibition of isoform AKR1C3 over AKR1C2; 3-[[4-(trifluoromethyl)phenyl]amino]benzoic acid 250fold selectivity for the inhibition of isoform AKR1C3 over AKR1C2
Names used: AKR1C3; type 5 beta-hydroxysteroid dehydrogenase
IC50 (mM): 0.000036 pH not specified in the publication, temperature not specified in the publication Homo sapiens 3-[(4-nitrophenyl)amino]benzoic acid 0.000054 pH not specified in the publication, temperature not specified in the publication Homo sapiens 3-[[4-(methoxymethyl)phenyl]amino]benzoic acid 0.000062 pH not specified in the publication, temperature not specified in the publication Homo sapiens 3-[[4-(trifluoromethyl)phenyl]amino]benzoic acid

Chen, M.; Adeniji, A.O.; Twenter, B.M.; Winkler, J.D.; Christianson, D.W.; Penning, T.M. Crystal structures of AKR1C3 containing an N-(aryl)amino-benzoate inhibitor and a bifunctional AKR1C3 inhibitor and androgen receptor antagonist. Therapeutic leads for castrate resistant prostate cancer (2012), Bioorg. Med. Chem. Lett., 22, 3492-3497.
Organisms: Homo sapiens
Protein: AKR1C3 (P42330)
Inhibitors (-): 3-((4-nitronaphthalen-1-yl)amino)benzoic acid inhibitor nanomolar potency and selective inhibition of isoform AKR1C3 but also acts as an androgen receptor antagonist. It inhibits 5alpha-dihydrotestosterone stimulated androgen receptor reporter gene activity with an IC50 value of 4.7 microM and produces a concentration dependent reduction in androgen receptor levels in prostate cancer cells; 3-[[4-(trifluoromethyl)phenyl]amino]benzoic acid in complex with AKR1C3. Compound adopts a similar binding orientation as flufenamic acid, however, its phenylamino ring projects deeper into a subpocket and confers selectivity over the other AKR1C isoforms
Crystal structure: in complex with inhibitor 3-[[4-(trifluoromethyl)phenyl]amino]benzoic acid. Compound adopts a similar binding orientation as flufenamic acid, however, its phenylamino ring projects deeper into a subpocket and confers selectivity over the other AKR1C isoforms
Names used: AKR1C3
IC50 (mM): 0.08 pH not specified in the publication, temperature not specified in the publication 3-((4-nitronaphthalen-1-yl)amino)benzoic acid

Sinreih, M.; Sosic, I.; Beranic, N.; Turk, S.; Adeniji, A.O.; Penning, T.M.; Rizner, T.L.; Gobec, S. N-Benzoyl anthranilic acid derivatives as selective inhibitors of aldo-keto reductase AKR1C3 (2012), Bioorg. Med. Chem. Lett., 22, 5948-5951.
Organisms: Homo sapiens
Protein: AKR1C3 (P42330)
Inhibitors (-): 2-[[(3-hydroxyphenyl)carbonyl]amino]-4,5-dimethoxybenzoic acid; 2-[[(3-hydroxyphenyl)carbonyl]amino]-5-nitrobenzoic acid; 5-bromo-2-[[(3-hydroxyphenyl)carbonyl]amino]benzoic acid; 5-chloro-2-[[(3-hydroxyphenyl)carbonyl]amino]benzoic acid
IC50 (mM): 0.00084 pH 7.0, temperature not specified in the publication Homo sapiens 2-[[(3-hydroxyphenyl)carbonyl]amino]-5-nitrobenzoic acid 0.0019 pH 7.0, temperature not specified in the publication Homo sapiens 5-bromo-2-[[(3-hydroxyphenyl)carbonyl]amino]benzoic acid 0.0022 pH 7.0, temperature not specified in the publication Homo sapiens 5-chloro-2-[[(3-hydroxyphenyl)carbonyl]amino]benzoic acid 0.0052 pH 7.0, temperature not specified in the publication Homo sapiens 2-[[(3-hydroxyphenyl)carbonyl]amino]-4,5-dimethoxybenzoic acid

Matsunaga, T.; Hojo, A.; Yamane, Y.; Endo, S.; El-Kabbani, O.; Hara, A. Pathophysiological roles of aldo-keto reductases (AKR1C1 and AKR1C3) in development of cisplatin resistance in human colon cancers (2013), Chem. Biol. Interact., 202, 234-242.
Organisms: Homo sapiens
Protein: AKR1C3 (P42330)
Substrates and products: 4-oxo-2-nonenal + NADPH + H+ -> 4-hydroxynonenal + NADP+
KM: 0.0031 mM for 4-oxo-2-nonenal (pH 7.4, 25°C)
kcat: 0.148 s-1 for 4-oxo-2-nonenal (pH 7.4, 25°C)
kcat/KM: 47.8 mM-1 s-1 for 4-oxo-2-nonenal (pH 7.4, 25°C)
Function: physiological function (exposure of HCT-15 cells to cisplatin results in aquisition of cisplatin resistance and concomitant induction of isoform AKR1C3 and aldo-keto reductase AKR1C1 expression. The resistance lowers the sensitivity toward cellular damages evoked by oxidative stress-derived aldehydes, 4-hydroxy-2-nonenal and 4-oxo-2-nonenal that are detoxified by AKR1C1 and AKR1C3. Overexpression of AKR1C1 or AKR1C3 in the parental HCT15 cells mitigates the cytotoxicity of the aldehydes and cisplatin. Knockdown of both AKR1C1 and AKR1C3 in the resistant cells or treatment of the cells with specific inhibitors of the aldo-keto reductases increases the sensitivity to ciplatin toxicity)
Expression: up-regulated (exposure of HCT-15 cells to cisplatin results in aquisition of cisplatin resistance and concomitant induction of isoform AKR1C3 and aldo-keto reductase AKR1C1 expression)
Source tissue: colon; HCT-15 cell
Application: medicine (exposure of HCT-15 cells to cisplatin results in aquisition of cisplatin resistance and concomitant induction of isoform AKR1C3 and aldo-keto reductase AKR1C1 expression. The resistance lowers the sensitivity toward cellular damages evoked by oxidative stress-derived aldehydes, 4-hydroxy-2-nonenal and 4-oxo-2-nonenal that are detoxified by AKR1C1 and AKR1C3. Overexpression of AKR1C1 or AKR1C3 in the parental HCT15 cells mitigates the cytotoxicity of the aldehydes and cisplatin. Knockdown of both AKR1C1 and AKR1C3 in the resistant cells or treatment of the cells with specific inhibitors of the aldo-keto reductases increases the sensitivity to ciplatin toxicity. Pretreatment of the resistant cells with proteasome inhibitor Z-Leu-Leu-Leu-al augments the cisplatin sensitization elicited by aldo-keto reductase inhibitors)